Pathway figure: Emerging Roles of TRIM Family Proteins in Gliomas Pathogenesis
Paper: Emerging Roles of TRIM Family Proteins in Gliomas Pathogenesis. Angeliki-Ioanna Giannopoulou, et al. Cancers (Basel). 2022 Sep;14(18):4536. PMC9496762, F2
Automatic matches of the figure's words to Homo sapiens gene names (unchecked): TRIM37, TRIM24, TRIM44, TRIM31, MTOR, EGFR, TRIM28, TRIM11, STAT3, SOX2, TRIM8, MAGEA3, MAGEA6, RELA, TRIM22, TRIM13, CTNNB1, TRIM33, GLI1, TRIM47, TRIM45, TRIM21, TRIM32

Caption: Representation of the multifaced functional roles of TRIM proteins within a brain tumor cell. (a) Summary of TRIM proteins and their involvement in critical signaling pathways and gene regulation. Their contribution to activation (positively correlated TRIMs) is marked with bold black letters, while the ones leading to downregulation of the pathway (negatively correlated TRIMs) are shown with red. (b) Characteristic example of TRIM28 oncogenic mechanism of function leading to autophagy inactivation and mitochondrial dysfunction through AMPK inhibition in a glioma cell. (c) TRIM28 epigenetic mechanism of action for transcription regulation in neuronal progenitor cells. TRIM28 plays a key role in controlling neuronal differentiation processes by establishing local heterochromatin with H3K9me3 enrichment to transposable elements and their target genes which are responsible for neuronal proliferation. Loss of TRIM28 leads to upregulation of the ERV-mediated transcriptional network (created by BioRender.com (2022)).
